DEF6 (Homo sapiens): relations recorded in NCI Pathway Interaction Database
Pathway Commons derived these pairs by rule from the database's reactions. Any PMIDs belong to those reactions, and may not test the pair.

DEF6 changes the state of RAC1 [PMID 7479768, 7721814, 7753201, 7980444, 8276860, 8297393 and 160 more].